MNXR202044: reaction in the MetaNetX namespace

Reaction: petunidin + UDP-alpha-D-galactose = UDP + petunidin 3-O-beta-D-galactoside
Mass and charge balanced.
Compounds:
- petunidin (MNXM107692; chebi:193101), C16H11O7, charge -1, SMILES COC1=CC(C2=C([O-])C=C3C([O-])=CC(O)=CC3=[O+]2)=CC(O)=C1O
- UDP-alpha-D-galactose (MNXM1104754; chebi:66914), C15H22N2O17P2, charge -2, SMILES O=C1C=CN([C@@H]2O[C@H](COP(=O)([O-])OP(=O)([O-])O[C@H]3O[C@H](CO)[C@H](O)[C@H](O)[C@H]3O)[C@@H](O)[C@H]2O)C(=O)N1
- UDP (MNXM1102128; chebi:58223), C9H11N2O12P2, charge -3, SMILES O=C1C=CN([C@@H]2O[C@H](COP(=O)([O-])OP(=O)([O-])[O-])[C@@H](O)[C@H]2O)C(=O)N1
- petunidin 3-O-beta-D-galactoside (MNXM733478; chebi:193102), C22H22O12, charge 0, SMILES COC1=CC(C2=[O+]C3=C(C=C2O[C@@H]2O[C@H](CO)[C@H](O)[C@H](O)[C@H]2O)C([O-])=CC(O)=C3)=CC(O)=C1O

The same reaction in each source database:
- Rhea 74135: petunidin + UDP-alpha-D-galactose = petunidin 3-O-beta-D-galactoside + UDP
